MNXR197379: S-adenosyl-L-methionine:4-demethylpremithramycinone O-methyltransferase

Reaction: S-adenosyl-L-homocysteine (MNXM1102167) + Premithramycinone (MNXM1370633) + H(+) (MNXM1) = S-adenosyl-L-methionine (MNXM1363767) + 4-Demethylpremithramycinone (MNXM1370834)
Mass and charge balanced.
Compounds:
- S-adenosyl-L-homocysteine (MNXM1102167; chebi:57856), C14H20N6O5S, charge 0, SMILES NC1=NC=NC2=C1N=CN2[C@@H]1O[C@H](CSCC[C@H]([NH3+])C(=O)[O-])[C@@H](O)[C@H]1O
- Premithramycinone (MNXM1370633; chebi:32051), C21H18O9, charge 0, SMILES CO[C@@H]1C(O)=C(C(C)=O)C(=O)[C@@]2(O)C(=O)C3=C(O)C4=C(O)C=C(O)C=C4C=C3C[C@@H]12
- H(+) (MNXM1; mnx:PROTON), H, charge 1, SMILES [H+]
- S-adenosyl-L-methionine (MNXM1363767; chebi:59789), C15H23N6O5S, charge 1, SMILES C[S+](CC[C@H]([NH3+])C(=O)[O-])C[C@H]1O[C@@H](N2C=NC3=C2N=CN=C3N)[C@H](O)[C@@H]1O
- 4-Demethylpremithramycinone (MNXM1370834; chebi:31125), C20H16O9, charge 0, SMILES CC(=O)C1=C(O)[C@@H](O)[C@@H]2CC3=CC4=CC(O)=CC(O)=C4C(O)=C3C(=O)[C@]2(O)C1=O
EC numbers: 2.1.1.-

The same reaction in each source database:
- KEGG R06715 (S-adenosyl-L-methionine:4-demethylpremithramycinone O-methyltransferase): 4-Demethylpremithramycinone + S-Adenosyl-L-methionine <=> Premithramycinone + S-Adenosyl-L-homocysteine
